# O-antigen biosynthesis locus of Providencia alcalifaciens (PUL0286)

Experimentally studied polysaccharide utilization locus (dbCAN-PUL).
Substrate: O-antigen
Direction: biosynthesis
Organism: Providencia alcalifaciens
Genome: HM583640.1, 2273-19017
Loci: AEB61510.1-AEB61525.1
Evidence: NMR, mass spectrometry, sugar utilization assay
PMID: 23163869
CAZyme families: GT2,GT4,GT2
Paper: Structural, serological, and genetic characterization of the O-antigen of Providencia alcalifaciens O40. 23163869, FEMS Immunol Med Microbiol. 2012 Dec;66(3):382-92. doi: 10.1111/1574-695X.12002.

The O-polysaccharide chain of the lipopolysaccharide (O-antigen) on the bacterial cell surface is one of the most structurally variable cell components and serves as a basis for serotyping of Gram-negative bacteria, including human opportunistic pathogens of the genus Providencia. In this work, the O-antigen of Providencia alcalifaciens O40 was obtained by mild acid degradation of the isolated lipopolysaccharide and studied by chemical methods and high-resolution NMR spectroscopy. The following structure of the O-polysaccharide was established: -->4)-beta-D-Quip3NFo-(1-->3)-alpha-D-Galp-(1-->3)-beta-D-GlcpA-(1-->3)-beta-D-GalpNAc-(1-->, where GlcA stands for glucuronic acid and Qui3NFo for 3,6-dideoxy-3-formamidoglucose. The O40-antigen was found to be structurally and serologically related to the O-antigens of P. alcalifaciens O5 and Providencia stuartii O18. The O40-antigen gene cluster between cpxA and yibK was sequenced, and the gene functions were predicted in silico. In agreement with the O-polysaccharide structure established, the genes for the synthesis of dTDP-D-Qui3NFo, UDP-D-Gal, UDP-D-GlcA, and UDP-D-GalNAc as well as those encoding three glycosyltransferases, flippase (Wzx), and O-antigen polymerase (Wzy) were recognized. In addition, homologues of wza, wzb, and wzc genes, which are required for the surface expression of capsular polysaccharides, were found within the gene cluster, suggesting that the O-polysaccharide studied is a part of the capsule-related form of the lipopolysaccharide called K(LPS).

Genes in order:

qdtf, 2274-3467 (+)
rmlA, 3558-4439 (+)
qdtA, 4426-4830 (+)
qdtB, 4930-6051 (+): signal transduction protein, Aminotran_1_2
wzx, 6051-7298 (+)
wpaA, 7306-8229 (+): CAZyme, GT2 + GT2_Glycos_transf_2
wzy, 8265-9305 (+)
wpaB, 9328-10533 (+): CAZyme, GT4
wpaC, 10520-10975 (+)
ugd, 11016-12182 (+)
wpaD, 12136-12930 (+): CAZyme, GT2 + GT2_Glycos_transf_2
gne, 12946-13893 (+)
galE, 13944-14969 (+)
wza, 15326-16474 (+): transporter, TC 1.B.18.3.1
wzb, 16480-16908 (+)
wzc, 16936-19017 (+): transporter, TC 8.A.3.3.2